EC 3.2.1.52: beta-N-acetylhexosaminidase (BRENDA) (part 22 of 23)
Reaction: hydrolysis of terminal non-reducing N-acetyl-D-hexosamine residues in N-acetyl-beta-D-hexosaminides

Purification:
- 100fold; Limulus polyphemus [Jain 1977]
- 1094fold to near homogeneity; Escherichia coli [Yem 1976]
- 113fold; Glycine max [Gers-Barlag 1988]
- 13.2fold to homogeneity; Trichoderma harzianum [Koga 1991]
- 135fold to homogeneity; Bos taurus [Khar 1977]
- 1396fold to homogeneity; Trametes cinnabarina [Ohtakara 1981]
- 1400fold; Trametes cinnabarina [Ohtakara 1988]
- 1468fold to homogeneity with an activity yield of 20% by four column chromatography steps (anion exchange chromatography and gel filtration); Ostrinia furnacalis [Yang 2008]
- 1500fold; Homo sapiens [Kinoshita 1988]
- 1560fold, fairly homogenous; Styela plicata [Shigeta 1982]
- 160fold to homogeneity; Cupiennius salei [Mommsen 1980]
- 195fold to homogeneity; Homo sapiens [Verpoorte 1974]
- 2 isozymes, 153fold to homogeneity; Aspergillus niger [Jones 1980]
- 200fold to homogeneity; Tremella fuciformis [Sone 1978]
- 226fold to homogeneity; Oryctolagus cuniculus [Farooqui 1980]
- 241fold, partial; Hordeum vulgare [Mitchell 1976]
- 2500fold, 5 major isoenzymes; Triticum aestivum [Barber 1989]
- 256fold to homogeneity; Brassica oleracea [Chang 1998]
- 30fold; Mycobacterium leprae, Armadillo officinalis [Wheeler 1982]
- 310fold; Bos taurus [Pokorny 1975]
- 330fold; Helicella ericetorum [Calvo 1978]
- 3350fold to homogeneity; Bombyx mori [Kimura 1976]
- 387fold to homogeneity; Geobacillus stearothermophilus [Sakai 1994]
- 4 isozymes, beta-NAHA-II was purified 3200fold to apparent homogeneity, beta-NAHA-IA 770fold, beta-NAHA-IB 1750fold, beta-NAHA-IC 500fold; Pisum sativum [Harley 1987]
- 40fold to homogeneity; Vibrio furnissii [Keyhani 1996]
- 46.7 fold to homogeneity; Sclerotinia fructigena [Reyes 1973]
- 64fold to homogeneity; Bombyx mori [Koga 1986]
- 68fold; Acremonium persicinum [Eriquez 1979]
- 699fold; Penaeus japonicus [Koga 1996]
- 7.6fold; Mizuhopecten yessoensis [Sakai 1993]
- 7000fold to homogeneity; Bacillus sp. (in: Bacteria) [Ortiz 1972]
- 70fold; Bipolaris sorokiniana [Geimba 1998]
- 784fold; Tritrichomonas suis [Edwards 1975]
- 820fold; Halocynthia roretzi [Uda 1983]
- A form, still heterogenous: 63fold, B form, close to homogeneity: 92fold; Bos taurus [Kitchen 1985]
- A form: 310fold, B form: 260fold, to homogeneity; Bos taurus [Verpoorte 1972]
- affinity chromatography; Trichinella spiralis [Bruce 2006]
- ammonium sulfate fractionation; Aspergillus flavus, Aspergillus oryzae, Aspergillus parasiticus, Trichoderma harzianum, Penicillium oxalicum, Aspergillus flavipes, Aspergillus tamarii [Nieder 2004]
- beta-hexosaminidase II: 202fold , beta-hexosaminidase III: 426fold, still very heterogenous; Mugil cephalus [DeGaspari 1988]
- by ion exchange and gel filtration, to homogeneity, 3.9fold; Aeromonas hydrophila [Lan 2008]
- colonic mucosa: form A 4800fold, form B 5110fold, form I 4100fold, colonic tumors: form A 5090fold, form B 5620fold; Rattus norvegicus [Mian 1979]
- Ex 1: 3000fold, Ex 2: 3200fold; Bombyx mori [Koga 1987]
- EXC1Y; Trichoderma harzianum [Ramot 2004]
- EXC2Y; Trichoderma harzianum [Ramot 2004]
- form A: 1300-1500fold to homogeneity; Sus scrofa [Garcia-Alonso 1990]
- form I: 185fold, form II: 670fold, form III: 20880fold, form IV: 4740fold; Trigonella foenum-graecum [Bouquelet 1976]
- form I: 2262fold, form II: 2102fold, form III: 20380fold, form IV: 5061fold; Trigonella foenum-graecum [Bouquelet 1978]
- forms PI and PII, each 200fold; Sus scrofa [Devery 1984]
- gel filtration; Bacteroides thetaiotaomicron, Mus musculus [Scaffidi 2007, Gutternigg 2009]
- gene lnbA, recombinant His6-tagged enzyme about 2fold from Escherichia coli strain BL21(DE3) by ultrafiltration, nickel affinity chromatography, dialysis and ultrafiltration; Lactococcus lactis [Nguyen 2012]
- Hex A: 161fold, Hex B: 189fold; Rattus norvegicus [Hall 1992]
- hexosaminidase A, B and I2 purified 2699, 10320 and 13077fold; Homo sapiens [Dewji 1986]
- His Trap column chromatography; Palaemon carinicauda [Sun 2018]
- His-bind resin column chromatography; Cellulomonas fimi [Mayer 2006]
- His-Trap column chromatography; Bacillus subtilis, uncultured Bacteroidetes bacterium, uncultured Actinomycetales bacterium, Homo sapiens [Jiang 2019, Jamek 2018, Shen 2018]
- HisTrap nickel column chromatography and S200 gel filtration; Homo sapiens [Alteen 2016]
- isoenzyme I; Solanum lycopersicum [Jagadeesh 2006]
- isoenzyme II; Solanum lycopersicum [Jagadeesh 2006]
- isoform I and II; Capsicum annuum [Jagadeesh 2002]
- liver enzyme type S 13500fold, brain enzyme type S 5240fold, liver enzymes types A and B; Homo sapiens [Potier 1979]
- low molecular weight form EII, 3500fold to homogeneity; Mucor fragilis [Yamamoto 1986]
- lysosomal enzyme 550fold, microsomal enzyme 756fold, egg white-enzyme 2206fold; Gallus gallus [Ogawa 1983]
- MagneHis protein purification system; Nilaparvata lugens [Zhang 2017]
- N-acetylglucosaminidase and -galactosaminidase; Rattus norvegicus [Frohwein 1967]
- N-acetylhexosaminidase: 63fold; Rattus norvegicus [Izumi 1983, Frohwein 1967, Mian 1979, Hall 1992]
- N-acetylhexosaminidase: 63fold, N-acetylglucosaminidase and -galactosaminidase; Bos taurus [Frohwein 1967]
- native enzyme; Scylla serrata [Xie 2009a]
- native enzyme 380.5fold from liver by ammonium sulfate fractionation, by gel filtration, and by chitin affinity, anion exchange, and hydroxy apatite chromatography; Sotalia fluviatilis [Gomes Junior 2010]
- native Hex1 from SE cells partly by ammonium sulfate fractionation, recombinant His-tagged enzyme from Escherichia coli by nickel affinity chromatography; Coccidioides posadasii [Lunetta 2010]
- native Hex2 from SE cells partly by ammonium sulfate fractionation, recombinant His-tagged enzyme from Escherichia coli by nickel affinity chromatography; Coccidioides posadasii [Lunetta 2010]
- neutral N-acetylgalactosaminidase, 2000-2500fold to homogeneity; Rattus norvegicus [Izumi 1983]
- neutral N-acetylglucosaminidase, 300-330fold, 85-90% pure; Rattus norvegicus [Izumi 1983]
- Ni-NTA column chromatography; Akkermansia muciniphila [Wang 2018]
- Ni2+-NTA agarose column chromatography; Streptomyces alfalfae [Lv 2019]
- Ni2+-NTA Sefinose resin column chromatography; Stackebrandtia nassauensis [Wang 2019]
- partial; Homo sapiens, Aspergillus oryzae [Dawson 1973, Zeng 2007]
- partial purification, 30fold, more extensive purification requires bovine serum albumin for retention of activity; Prunus serotina [Poulton 1985]
- partial, 132.9-176.6fold; Lupinus luteus [Pocsi 1990a]
- partial, 5-10fold; Phycomyces blakesleeanus [Cohen 1986]
- phenyl-Sepharose column chromatography, SP-Sepharose column chromatography, Mono Q column chromatography, and Superdex 200 gel filtration; Aspergillus oryzae [Skerlova 2018]
- Q-Sepharose column chromatography; Aspergillus versicolor [Bojarova 2019]
- recombinant enzyme; Aeromonas sp. [Lien 2007]
- recombinant enzyme. HexA is purified with immobilized metal affinity column for the His tag attached to the beta-subunit; Homo sapiens [Akeboshi 2007]
- recombinant His-tagged enzyme fragments; Clostridium perfringens [Ficko-Blean 2009]
- recombinant His-tagged enzyme from Escherichia coli by metal affinity chromatography and gel filtration; Thermotoga neapolitana, Thermotoga maritima MSB8 [Choi 2009]
- recombinant His-tagged wild-type isozymes Hex1 and Hex2, and of Hex1 from Escherichia coli strain BL21(DE3) by affinity chromatography, followed by ion exchange and hydrophobic chromatography; Paenibacillus sp. TS12 [Sumida 2009]
- SDS-PAGE and affinity chromatography; Spodoptera frugiperda [Tomiya 2006]
- SpHex-MBP fusion protein; Streptomyces sp. [Mark 1998]
- stage-specific enzyme: 2200fold, vegetative enzyme: 1400fold; Dictyostelium discoideum [Dimond 1974]
- Super Q Toyopearl column chromatography; Bacillus sp. CH11 [Kurakake 2018]
- to homogeneity; Citrullus lanatus, Penicillium oxalicum, Canavalia ensiformis, Streptomyces sp., Patella vulgata [Nakagawa 1988, Yamamoto 1985, Li 1970, Iwamoto 1987, Phizackerley 1974, Trimble 1982]
- to homogeneity, 1200fold; Turbatrix aceti [Bedi 1984]
- to homogeneity, 1564fold; Rhipicephalus microplus [Del Pino 1999]
- to homogeneity, normal enzyme 64863fold, I-cell enzyme 20140fold; Homo sapiens [Kress 1982]
- types I-IV 150fold, type I to homogeneity; Octopus vulgaris [Ceccarini 1983]

Application:
- FDL may have a role in N-glycan processing in addition to its apparent role in cuticular chitin turnover during insect development; Tribolium castaneum [Hogenkamp 2008]
- Hex1 may be mostly involved in insect chitin catabolism and may be a specific target for pesticide development; Ostrinia furnacalis [Yang 2008]
- NAG1 may have a role in N-glycan processing in addition to its apparent role in cuticular chitin turnover during insect development; Tribolium castaneum [Hogenkamp 2008]
- NAG2 may have a role in N-glycan processing in addition to its apparent role in cuticular chitin turnover during insect development; Tribolium castaneum [Hogenkamp 2008]
- NAG3 may have a role in N-glycan processing in addition to its apparent role in cuticular chitin turnover during insect development; Tribolium castaneum [Hogenkamp 2008]
- analysis (comparison of glycolytic and chitinolytic enzyme activities between desert and oasis flies of Phlebotomus papatasi to evaluate potential differences in susceptibility to infection with Leishmania major); Phlebotomus papatasi [Jacobson 2007]
- diagnostics (a spectrophotometric method for the determination of lysosomally derived N-acetyl-beta-D-hexosaminidase in synovial fluid on a microplate reader is optimized to improve its utility. The assay is sufficiently sensitive for small volumes of synovial fluid, and is useful for the clinical diagnosis of joint diseases); Homo sapiens [Marciniak 2006]
- drug development (the enzyme is a target for GlcNAc-inspired iminocyclitiols drug development); Homo sapiens [Ho 2010]
- food industry (silencing of alpha-mannosidase and beta-D-N-acetylhexosaminidase enhances fruit shelf life due to the reduced degradation of N-glycoproteins which result in delayed softening); Capsicum annuum [Ghosh 2011]
- medicine (2-acetamido-1,2,4-trideoxy-1,4-imino-L-arabinitol, N-benzyl-2-acetamido-1,2,4-trideoxy-1,4-imino-L-arabinitol, and N-butyl-2-acetamido-1,2,4-trideoxy-1,4-imino-L-arabinitol are potent and selective inhibitors of beta-N-acetylhexosaminidase and may be useful as therapeutic agents for treating adult Tay-Sachs and Sandhoff diseases); Homo sapiens [Rountree 2009]
- medicine (GlcNAcase may be an important factor in the formation of paucimannosidic core N-glycans in Drosophila S2 cells. It may be possible to express complex glycoproteins in engineered Drosophila S2 cells by suppressing GlcNAcase in the N-glycosylation pathway); Drosophila melanogaster [Kim 2009]
- medicine (HEX and its isoenzymes' activity significantly correlate with the progression of lactation); Homo sapiens [Dudzik 2008]
- medicine (HEX is present in larynx cancer tissue); Homo sapiens [Olszewska 2009]
- medicine (N-acetyl-beta-hexosaminidase may be considered as a new tumour marker in pleomorphic adenoma); Homo sapiens [Borzym-Kluczyk 2008]
- medicine (activity of HEX and its isoenzyme A determined in the serum and urine can be used as a potential marker of pancreatic adenocarcinoma); Homo sapiens [Szajda 2008]
- medicine (diagosis of Tay-Sachs disease); Homo sapiens [Prence 1996, Den Tandt 1991, Prence 1993]
- medicine (drugs inhibiting N-acetyl-beta-D-hexosaminidase activity, such as iminocyclitols, may be useful in cholesteatoma treatment); Homo sapiens [Olszewska 2007]
- medicine (enzyme enhancement therapy utilizing small molecules as pharmacological chaperones is a promising therapeutic approach to treat late-onset forms of Tay-Sachs disease and Sandhoff disease, as well as other lysosomal storage diseases); Homo sapiens [Tropak 2007b]
- medicine (therapeutic approach for Sandhoff disease); Mus musculus [Arfi 2006]
- medicine (veterinary medicine: increased level of enzyme in secreted milk can be detected by diagnosis test for mastitis of the mammary gland of cows); Bos taurus [Kitchen 1985]

References:
[Wheeler 1982] Wheeler, P.R.; Bharadwaj, V.P.; Gregory, D. N-Acetyl-beta-glucosaminidase, beta-glucuronidase and acid phosphatase in Mycobacterium leprae (1982), J. Gen. Microbiol., 128, 1063-1071.
[Nakagawa 1988] Nakagawa, H.; Enomoto, N.; Asakawa, M.; Uda, Y. Purification and characterization of alpha-mannosidase and beta-N-acetylhexosaminidase from watermelon fruit (1988), Agric. Biol. Chem., 52, 2223-2230.
[Sone 1978] Sone, Y.; Misaki, A. Purification and characterization of beta-D-mannosidase and beta-N-acetyl-D-hexosaminidase of Tremella fuciformis (1978), J. Biochem., 83, 1135-1144.
[Izumi 1983] Izumi, T.; Suzuki, K. Neutral beta-N-acetylhexosaminidases of rat brain. Purification and enzymatic and immunological characterization (1983), J. Biol. Chem., 258, 6991-6999.
[Frohwein 1967] Frohwein, Y.Z.; Gatt, S. Isolation of beta-N-acetylhexosaminidase, beta-N-acetylglucosaminidase, and beta-N-acetylgalactosaminidase from calf brain (1967), Biochemistry, 6, 2775-2782.
[Ohtakara 1988] Ohtakara, A. Chitinase and beta-N-acetylhexosaminidase from Pycnoporus cinnabarinus (1988), Methods Enzymol., 161, 462-470.
[Mommsen 1980] Mommsen, T.P. Chitinase and beta-N-acetylglucosaminidase from the digestive fluid of the spider, Cupiennius salei (1980), Biochim. Biophys. Acta, 612, 361-372.
[Barber 1989] Barber, M.S.; Ride, J.P. Purification and properties of a wheat leaf N-acetyl-beta-D-hexosaminidase (1989), Plant Sci., 60, 163-172.
[Gers-Barlag 1988] Gers-Barlag, H.; Bartz, I.; Ruediger, H. beta-N-Acetylhexosaminidase from soybean (1988), Phytochemistry, 27, 3739-3741.
[Kinoshita 1988] Kinoshita, K.; Taniguchi, N.; Makita, A.; Narita, M.; Oikawa, K. Purification and characterization of beta-N-acetylhexosaminidase I from human placenta (1988), J. Biochem., 104, 827-831.
[DeGaspari 1988] DeGaspari, R.; Li, S.C.; Li, Y.T. A GM2-specific beta-hexosaminidase from the roe of striped mullet (Mugil cephalus) (1988), J. Biol. Chem., 263, 1325-1328.
[Harley 1987] Harley, S.M.; Beevers, L. Isozymes of beta-N-acetylhexosaminidase from pea seeds (Pisum sativum L.) (1987), Plant Physiol., 85, 1118-1122.
[Yamamoto 1986] Yamamoto, K.; Tsuji, Y.; Matsushita, S.; Kumagai, H.; Tochikura, T. Purification and properties of beta-N-acetylhexosaminidase from Mucor fragilis grown in bovine blood (1986), Appl. Environ. Microbiol., 51, 1019-1023.
[Dewji 1986] Dewji, N.N.; De-Keyser, D.R.; Stirling, J.L. Purification and characterization of beta-N-acetylhexosaminidase I2 from human liver (1986), Biochem. J., 234, 157-162.
[Poulton 1985] Poulton, J.E.; Thomas, M.A.; Ottwell, K.K.; McCormick, S.J. Partial purification and characterization of a beta-N-acetylhexosaminidase from black cherry (Prunus serotina Ehrh.) seeds (1985), Plant Sci., 42, 107-114.
[Yamamoto 1985] Yamamoto, K.; Lee, K.M.; Kumagai, H.; Tochikura, T. Purification and characterization of beta-N-acetylhexosaminidase from Penicillium oxalicum (1985), Agric. Biol. Chem., 49, 611-619.
[Ogawa 1983] Ogawa, Y.; Nakamura, R.; Sato, Y. Purification of beta-N-acetylhexosaminidase from egg white abd the microsomal and lysosomal fractions of hen oviduct (1983), Agric. Biol. Chem., 47, 2085-2089.
[Uda 1983] Uda, Y.; Itoh, T. Purification and characterization of beta-N-acetylhexosaminidase from the ascidian, Halocynthia roretzi (1983), J. Biochem., 93, 847-855.
[Kress 1982] Kress, B.C.; Hirani, S.; Freeze, H.H.; Little, L.; Miller, A.L. Mucolipidosis III beta-N-acetyl-D-hexosaminidase A. Purification and properties (1982), Biochem. J., 207, 421-428.
[Shigeta 1982] Shigeta, S.; Matsuda, A.; Oka, S. Purification and characterization of a beta-N-acetylhexosaminidase of sea-squirt (1982), J. Biochem., 92, 163-172.
[Ohtakara 1981] Ohtakara, A.; Yoshida, M.; Murakami, M.; Izumi, T. Purification and characterization of beta-N-acetylhexosaminidase from Pycnoporus cinnabarinus (1981), Agric. Biol. Chem., 45, 239-247.
[Farooqui 1980] Farooqui, A.A.; Srivastava, P.N. Isolation of beta-N-acetylhexosaminidase from rabbit semen and its role in fertilization (1980), Biochem. J., 191, 827-834.
[Potier 1979] Potier, M.; Teitelbaum, J.; Melancon, S.B.; Dallaire, L. Purification and some properties of liver and brain beta-N-acetyl-hexosaminidase S (1979), Biochim. Biophys. Acta, 566, 80-87.
[Eriquez 1979] Eriquez, L.A.; Pisano, M.A. Purification and characterization of an extracellular beta-N-acetylhexosaminidase from Paecilomyces persicinus (1979), J. Bacteriol., 137, 620-626.
[Mian 1979] Mian, N.; Herries, D.G.; Cowen, D.M.; Batte, E.A. The multiple forms and kinetic properties of the N-acetyl-beta-D-hexosaminidases from colonic tumours and mucosa of rats treated with 1,2-dimethylhydrazine (1979), Biochem. J., 177, 319-330.
[Calvo 1978] Calvo, P.; Reglero, A.; Cabezas, J.A. Purification and properties of beta-N-acetylhexosaminidase from the mollusc Helicella ericetorum Muller (1978), Biochem. J., 175, 743-750.
[Bouquelet 1978] Bouquelet, S.; Spik, G. Properties of four molecular forms of N-acetyl-beta-D-hexosaminidase isolated from germinating seeds of fenugreek (Trigonella foenum graecum) (1978), Eur. J. Biochem., 84, 551-559.
[Bouquelet 1976] Bouquelet, S.; Spik, G. Characterization and localization of four forms of N-acetyl-beta-D-hexosaminidase from fenugreek (Trigonella foenum graecum) germinated seeds (1976), FEBS Lett., 63, 95-101.
[Edwards 1975] Edwards, R.G.; Thomas, P.; Westwood, J.H. The purification and properties of a beta-N-acetylhexosaminidase from Trichomonas foetus (1975), Biochem. J., 151, 145-148.
[Pokorny 1975] Pokorny, M.; Glaudemans, P.J. Purification of N-acetyl beta-D-hexosaminidase from bull epididymis by affinity chromatography (1975), FEBS Lett., 50, 66-69.
[Dawson 1973] Dawson, G.; Propper, R.L.; Dorfman, A. Partial purification of beta-N-acetylhexosaminidase A by affinity chromatography (1973), Biochem. Biophys. Res. Commun., 54, 1102-1110.
[Li 1970] Li, S.C.; Li, Y.T. Studies on the glycosidases of jack bean meal, III. Crystallisation and properties of beta-N-acetylhexosaminidase (1970), J. Biol. Chem., 245, 5153-5160.
[Del Pino 1999] Del Pino, F.B.; Brandelli, A.; Termignoni, C.; Gonzales, J.C.; Henriques, J.A.P.; Dewes, H. Purification and characterization of beta-N-acetylhexosaminidase from bovine tick Boophilus microplus (Ixodide) larvae (1999), Comp. Biochem. Physiol. B, 123, 193-200.
[Koga 1991] Koga, K.; Iwamoto, Y.; Sakamoto, H.; Hatano, K.; Sano, M.; Kato, I. Purification and characterization of beta-N-acetylhexosaminidase from Trichoderma harzianum (1991), Agric. Biol. Chem., 55, 2817-2823.
[Mark 1998] Mark, B.L.; Wasney, G.A.; Salo, T.J.S.; Khan, A.M.; Cao, Z.; Robbins, P.W.; James, M.N.G.; Triggs-Raine, B.L. Structural and functional characterization of Streptomyces plicatus beta-N-acetylhexosaminidase by comparative molecular modeling and site-directed mutagenesis (1998), J. Biol. Chem., 273, 19618-19624.
[Keyhani 1996] Keyhani, N.O.; Roseman, S. The chitin catabolic cascade in the marine bacterium Vibrio furnissii: Molecular cloning, isolation, and characterization of a periplasmic beta-N-acetylhexosaminidase (1996), J. Biol. Chem., 271, 33425-33432.
[Garcia-Alonso 1990] Garcia-Alonso, J.; Reglero, A.; Cabezas, J.A. Purification and properties of beta-N-acetylhexosaminidase A from pig brain (1990), Int. J. Biochem., 22, 645-651.
[Chang 1998] Chang, C.T.; Young, F.P.; Chang, M.H.; Sung, H.Y. Purification and properties of beta-N-acetylhexosaminidase from cabbage (1998), Biochem. Mol. Biol. Int., 45, 371-380.
[Hall 1992] Hall, J.C.; Kochins, J.G.; Perez, F.M. Purification and characterization of N-acetyl-beta-D-hexosaminidase in different anatomical regions of the adult rat epididymis (1992), Biochem. Int., 28, 613-620.
[Prence 1996] Prence, E.M.; Zalewski, I.; Natowicz, M.R. Unusual thermolability properties of beta-hexosaminidase: Studies of enzyme from cultured cells and clinical implications (1996), Am. J. Med. Genet., 65, 320-324.
[Geimba 1998] Geimba, M.P.; Riffel, A.; Brandelli, A. Purification and characterization of beta-N-acetylhexosaminidase from the phytopathogenic fungus Bipolaris sorokiniana (1998), J. Appl. Microbiol., 85, 708-714.
[Sakai 1993] Sakai, T.; Nakanishi, Y.; Kato, I. Purification and characterization of beta-N-acetyl-D-hexosaminidase from the mid-gut gland of scallop (Patinopecten yessoensis) (1993), Biosci. Biotechnol. Biochem., 57, 965-968.
[Sakai 1994] Sakai, K.; Narihara, M.; Kasama, Y.; Wakayama, M.; Moriguchi, M. Purification and characterization of thermostable beta-N-acetylhexosaminidase of Bacillus stearothermophilus CH-4 isolated from chitin-containing compost (1994), Appl. Environ. Microbiol., 60, 2911-2915.
[Koga 1996] Koga, D.; Hoshika, H.; Matsushita, M.; Tanaka, A.; Ide, A.; Kono, M. Purification and characterization of beta-N-acetylhexosaminidase from the liver of a prawn, Penaeus japonicus (1996), Biosci. Biotechnol. Biochem., 60, 194-199.
[Pocsi 1990a] Pocsi, I.; Kiss, L.; Nanasi, P. Studies on the N-acetyl-beta-D-hexosaminidase B from germinating Lupinus luteus L. seeds: I. Purification and characterization (1990), Biochim. Biophys. Acta, 1039, 110-118.
[Den Tandt 1991] Den Tandt, W.R.; Scharpe, S. Characteristics of hexosaminidase A in homogenates of white blood cells using methylumbelliferyl-N-acetyl-beta-D-glucosaminide-6-sulphate as substrate (1991), Clin. Chim. Acta, 199, 231-236.
[Prence 1993] Prence, E.M.; Natowicz, M.R.; Zalewski, I. Unusual thermolability properties of leukocyte beta-hexosaminidase: Implications in screening for carriers of Tay-Sachs disease (1993), Clin. Chem., 39, 1811-1814.
[Iwamoto 1987] Iwamoto, T.; Okiura, T.; Sasaki, T.; Inaoka, M. Kinds of glycosidase and properties of beta-N-acetylglucosaminidase bound to mycelia of Streptomyces sp. (1987), J. Ferment. Technol., 65, 593-596.
[Koga 1987] Koga, D.; Shimazaki, C.; Yamamoto, K.; Inoue, K.; Kimura, S.; Ide, A. beta-N-Acetyl-D-glucosaminidases from integument of the silkworm, Bombyx mori: Comparative biochemistry with the pupal alimentary canal enzyme (1987), Agric. Biol. Chem., 51, 1679-1681.
[Koga 1986] Koga, D.; Nakashima, M.; Matsukara, T.; Kimura, S.; Ide, A. Purification and properties of beta-N-acetyl-D-glucosaminidase from alimentary canal of the silkworm, Bombyx mori (1986), Agric. Biol. Chem., 50, 2357-2368.
[Cohen 1986] Cohen, R.J. beta-N-Acetylglucosaminidase from Phycomyces blakesleeanus (1986), Plant Sci., 43, 93-101.
[Kitchen 1985] Kitchen, B.J.; Masters, C.J. Purification and properties of bovine mammary gland N-acetyl-beta-D-glucosaminidase (1985), Biochim. Biophys. Acta, 831, 125-132.
[Bedi 1984] Bedi, G.S.; Shah, R.H.; Bahl, O.P. Studies on Turbatrix aceti beta-N-acetylglucosaminidase. 1.Purification and physicochemical characterization (1984), Arch. Biochem. Biophys., 233, 237-250.
[Devery 1984] Devery, R.; Collins, P.; Johnson, A.; Watson, G. Purification of pig gastric-mucosal N-acetyl-beta-D-glucosaminidase (1984), Biochem. Soc. Trans., 12, 460.
[Ceccarini 1983] Ceccarini, C.; D'Aniello, A.; Cacace, M.G.; Atkinson, P.H. Purification and characterization of a beta-N-acetylglucosaminidase from Octopus vulgaris. Determination of specificity by using 360-MHz 1H-NMR spectroscopy (1983), Eur. J. Biochem., 132, 469-476.
[Jones 1980] Jones, C.S.; Kosman, D.J. Purification, properties, kinetics, and mechanism of beta-N-acetylglucosaminidase from Aspergillus niger (1980), J. Biol. Chem., 255, 11861-11869.
[Khar 1977] Khar, A.; Anand, S.R. Studies on the glycosidases of semen. Purification and properties of beta-N-acetylglucosaminidase from bull sperm (1977), Biochim. Biophys. Acta, 483, 141-151.
[Jain 1977] Jain, R.S.; Binder, R.L.; Walz, C.; Buck, C.A.; Warren, L. Purification of beta-N-acetyl-D-glucosaminidase of the horseshoe crab by affinity chromatography (1977), J. Chromatogr., 136, 141-146.
[Kimura 1976] Kimura, S. Insect haemolymph exo-beta-N-acetylglucosaminidase from Bombyx mori (1976), Biochim. Biophys. Acta, 446, 399-406.
[Yem 1976] Yem, D.W.; Wu, H.C. Purification and properties of beta-N-acetylglucosaminidase from Escherichia coli (1976), J. Bacteriol., 125, 324-331.
[Dimond 1974] Dimond, R.L.; Loomis, W.F. Vegetative isozyme of N-acetylglucosaminidase in Dictyostelium discoideum (1974), J. Biol. Chem., 249, 5628-5632.
[Phizackerley 1974] Phizackerley, P.J.R.; Bannister, J.V. The characterization of N-acetylglucosaminidases from the limpet Patella vulgata L. (1974), Biochim. Biophys. Acta, 362, 129-135.
[Verpoorte 1974] Verpoorte, J.A. Isolation and characterization of the major beta-N-acetyl-D-glucosaminidase from human plasma (1974), Biochemistry, 13, 793-799.
[Ortiz 1972] Ortiz, J.M.; Gillespie, J.B.; Berkeley, R.C.W. An exo-beta-N-acetylglucosaminidase from Bacillus subtilis B. Extraction and purification (1972), Biochim. Biophys. Acta, 289, 174-186.
[Reyes 1973] Reyes, F.; Byrde, R.J. Partial purification and properties of a beta-N-acetylglucosaminidase from the fungus Sclerotina fructigena (1973), Biochem. J., 131, 381-388.
[Verpoorte 1972] Verpoorte, J.A. Purification of two beta-N-acetyl-D-glucosaminidases from beef spleen (1972), J. Biol. Chem., 247, 4787-4793.
[Mitchell 1976] Mitchell, E.D.; Houston, C.W.; Latimer, S.B. Purification and properties of a beta-N-acteylaminoglucohydrolase from malted barley (1976), Phytochemistry, 15, 1869-1871.
[Trimble 1982] Trimble, R.B.; Tarentino, A.L.; Evans Aumick, G.; Maley, F. endo-beta-N-Acetylglucosaminidase L from Streptomyces plicatus (1982), Methods Enzymol., 83, 603-610.
[Ramot 2004] Ramot, O.; Viterbo, A.; Friesem, D.; Oppenheim, A.; Chet, I. Regulation of two homodimer hexosaminidases in the mycoparasitic fungus Trichoderma asperellum by glucosamine (2004), Curr. Genet., 45, 205-213.
[Jagadeesh 2002] Jagadeesh, B.H.; Prabha, T.N. beta-Hexosaminidase, an enzyme from ripening bell capsicum (Capsicum annuum var variata) (2002), Phytochemistry, 61, 295-300.
[Nieder 2004] Nieder, V.; Kutzer, M.; Kren, V.; Gallego, R.G.; Kamerling, J.P.; Elling, L. Screening and characterization of beta-N-acetylhexosaminidases for the synthesis of nucleotide-activated disaccharides (2004), Enzyme Microb. Technol., 34, 407-414.
[Mayer 2006] Mayer, C.; Vocadlo, D.J.; Mah, M.; Rupitz, K.; Stoll, D.; Warren, R.A.; Withers, S.G. Characterization of a beta-N-acetylhexosaminidase and a beta-N-acetylglucosaminidase/beta-glucosidase from Cellulomonas fimi (2006), FEBS J., 273, 2929-2941.
[Tomiya 2006] Tomiya, N.; Narang, S.; Park, J.; Abdul-Rahman, B.; Choi, O.; Singh, S.; Hiratake, J.; Sakata, S.; Betenbaugh, M.J.; Palter, K.B.; Lee, Y.C. Purification, characterization, and cloning of a spodoptera frugiperda SF9 beta-N-acetylhexosaminidase that hydrolyzes terminal N-acetylglucosamine on N-glycan core (2006), J. Biol. Chem., 281, 19545-19560.
[Arfi 2006] Arfi, A.; Zisling, R.; Richard, E.; Batista, L.; Poenaru, L.; Futerman, A.H.; Caillaud, C. Reversion of the biochemical defects in murine embryonic Sandhoff neurons using a bicistronic lentiviral vector encoding hexosaminidase alpha and beta (2006), J. Neurochem., 96, 1572-1579.
[Bruce 2006] Bruce, A.F.; Gounaris, K. Characterisation of a secreted N-acetyl-beta-hexosaminidase from Trichinella spiralis (2006), Mol. Biochem. Parasitol., 145, 84-93.
[Olszewska 2007] Olszewska, E.; Olszewski, S.; Borzym-Kluczyk, M.; Zwierz, K. Role of N-acetyl-beta-d-hexosaminidase in cholesteatoma tissue (2007), Acta Biochim. Pol., 54, 365-370.
[Akeboshi 2007] Akeboshi, H.; Chiba, Y.; Kasahara, Y.; Takashiba, M.; Takaoka, Y.; Ohsawa, M.; Tajima, Y.; Kawashima, I.; Tsuji, D.; Itoh, K.; Sakuraba, H.; Jigami, Y. Production of recombinant beta-hexosaminidase A, a potential enzyme for replacement therapy for Tay-Sachs and Sandhoff diseases, in the methylotrophic yeast Ogataea minuta (2007), Appl. Environ. Microbiol., 73, 4805-4812.
[Lien 2007] Lien, T.S.; Yu, S.T.; Wu, S.T.; Too, J.R. Induction and purification of a thermophilic chitinase produced by Aeromonas sp. DYU-Too7 using glucosamine (2007), Biotechnol. Bioprocess Eng., 12, 610-617.
[Zeng 2007] Zeng, X.; Sun, Y.; Ye, H.; Liu, J.; Uzawa, H. Synthesis of p-nitrophenyl sulfated disaccharides with beta-D-(6-sulfo)-GlcNAc units using beta-N-acetylhexosaminidase from Aspergillus oryzae in a transglycosylation reaction (2007), Biotechnol. Lett., 29, 1105-1110.
[Marciniak 2006] Marciniak, J.; Zalewska, A.; Popko, J.; Zwierz, K. Optimization of an enzymatic method for the determination of lysosomal N-acetyl-beta-D-hexosaminidase and beta-glucuronidase in synovial fluid (2006), Clin. Chem. Lab. Med., 44, 933-937.
[Borzym-Kluczyk 2008] Borzym-Kluczyk, M.; Olszewska, E.; Radziejewska, I.; Lewszuk, A.; Zwierz, K. Isoenzymes of N-acetyl-beta-hexosaminidase in human pleomorphic adenoma and healthy salivary glands: a preliminary study (2008), Clin. Chem. Lab. Med., 46, 131-136.
[Tropak 2007b] Tropak, M.B.; Mahuran, D. Lending a helping hand, screening chemical libraries for compounds that enhance beta-hexosaminidase A activity in GM2 gangliosidosis cells (2007), FEBS J., 274, 4951-4961.
[Jacobson 2007] Jacobson, R.L.; Studentsky, L.; Schlein, Y. Glycolytic and chitinolytic activities of Phlebotomus papatasi (Diptera: Psychodidae) from diverse ecological habitats (2007), Folia Parasitol., 54, 301-309.
[Jagadeesh 2006] Jagadeesh, B.H.; Prabha, T.N.; Srinivasan, K. Multiple forms of beta-hexosaminidase in ripening tomato (Lycopersicum esculentum L.) (2006), Indian J. Plant Physiol., 11, 13-19.
[Scaffidi 2007] Scaffidi, A.; Stubbs, K.A.; Dennis, R.J.; Taylor, E.J.; Davies, G.J.; Vocadlo, D.J.; Stick, R.V. A 1-acetamido derivative of 6-epi-valienamine: an inhibitor of a diverse group of beta-N-acetylglucosaminidases (2007), Org. Biomol. Chem., 5, 3013-3019.
[Dudzik 2008] Dudzik, D.; Knas, M.; Gocal, M.; Borzym-Kluczyk, M.; Szajda, S.D.; Knas-Karaszewska, K.; Tomaszewski, J.; Zwierz, K. Activity of N-acetyl-beta-D-hexosaminidase (HEX) and its isoenzymes A and B in human milk during the first 3 months of breastfeeding (2008), Adv. Med. Sci., 53, 300-304.
[Gutternigg 2009] Gutternigg, M.; Rendic, D.; Voglauer, R.; Iskratsch, T.; Wilson, I.B. Mammalian cells contain a second nucleocytoplasmic hexosaminidase (2009), Biochem. J., 419, 83-90.
[Lan 2008] Lan, X.; Zhang, X.; Kodaira, R.; Zhou, Z.; Shimosaka, M. Gene cloning, expression, and characterization of a second beta-N-acetylglucosaminidase from the chitinolytic bacterium Aeromonas hydrophila strain SUWA-9 (2008), Biosci. Biotechnol. Biochem., 72, 492-498.
[Rountree 2009] Rountree, J.S.; Butters, T.D.; Wormald, M.R.; Boomkamp, S.D.; Dwek, R.A.; Asano, N.; Ikeda, K.; Evinson, E.L.; Nash, R.J.; Fleet, G.W. Design, synthesis, and biological evaluation of enantiomeric beta-N-acetylhexosaminidase inhibitors LABNAc and DABNAc as potential agents against Tay-Sachs and Sandhoff disease (2009), ChemMedChem, 4, 378-392.
[Olszewska 2009] Olszewska, E.; Borzym-Kluczyk, M.; Rzewnicki, I.; Rutkowska, J.; Knas, M.; Rogowski, M.; Waniewska, E.; Wielgosz, R. Hexosaminidase as a new potential marker for larynx cancer (2009), Clin. Biochem., 42, 1187-1189.
[Yang 2008] Yang, Q.; Liu, T.; Liu, F.; Qu, M.; Qian, X. A novel beta-N-acetyl-D-hexosaminidase from the insect Ostrinia furnacalis (Guenee) (2008), FEBS J., 275, 5690-5702.
[Kim 2009] Kim, Y.K.; Kim, K.R.; Kang, D.G.; Jang, S.Y.; Kim, Y.H.; Cha, H.J. Suppression of beta-N-acetylglucosaminidase in the N-glycosylation pathway for complex glycoprotein formation in Drosophila S2 cells (2009), Glycobiology, 19, 301-308.
[Szajda 2008] Szajda, S.D.; Snarska, J.; Jankowska, A.; Puchalski, Z.; Zwierz, K. Isoenzymes A and B of N-acetyl-beta-D-hexosaminidase in serum and urine of patients with pancreatic cancer (2008), Hepatogastroenterology, 55, 695-698.
[Hogenkamp 2008] Hogenkamp, D.G.; Arakane, Y.; Kramer, K.J.; Muthukrishnan, S.; Beeman, R.W. Characterization and expression of the beta-N-acetylhexosaminidase gene family of Tribolium castaneum (2008), Insect Biochem. Mol. Biol., 38, 478-489.
[Ho 2010] Ho, C.W.; Popat, S.D.; Liu, T.W.; Tsai, K.C.; Ho, M.J.; Chen, W.H.; Yang, A.S.; Lin, C.H. Development of GlcNAc-inspired iminocyclitiols as potent and selective N-acetyl-beta-hexosaminidase inhibitors (2010), Chem. Biol., 5, 489-497.
[Ficko-Blean 2009] Ficko-Blean, E.; Gregg, K.J.; Adams, J.J.; Hehemann, J.H.; Czjzek, M.; Smith, S.P.; Boraston, A.B. Portrait of an enzyme, a complete structural analysis of a multimodular beta-N-acetylglucosaminidase from Clostridium perfringens (2009), J. Biol. Chem., 284, 9876-9884.
[Xie 2009a] Xie, J.; Chen, C.; Yan, Y.; Zhang, J.; Lin, J.; Wang, Q.; Zhou, H.; Chen, Q. Inactivation kinetics of beta-N-acetyl-D-glucosaminidase from green crab (Scylla serrata) in dioxane solution (2009), J. Biomol. Struct. Dyn., 26, 509-515.
[Choi 2009] Choi, K.H.; Seo, J.Y.; Park, K.M.; Park, C.S.; Cha, J. Characterization of glycosyl hydrolase family 3 beta-N-acetylglucosaminidases from Thermotoga maritima and Thermotoga neapolitana (2009), J. Biosci. Bioeng., 108, 455-459.
[Sumida 2009] Sumida, T.; Ishii, R.; Yanagisawa, T.; Yokoyama, S.; Ito, M. Molecular cloning and crystal structural analysis of a novel beta-N-acetylhexosaminidase from Paenibacillus sp. TS12 capable of degrading glycosphingolipids (2009), J. Mol. Biol., 392, 87-99.
[Lunetta 2010] Lunetta, J.M.; Johnson, S.M.; Pappagianis, D. Molecular cloning, characterization and expression analysis of two beta-N-acetylhexosaminidase homologs of Coccidioides posadasii (2010), Med. Mycol., 48, 744-756.
[Gomes Junior 2010] Gomes Junior, J.E.; Souza, D.S.; Nascimento, R.M.; Lima, A.L.; Melo, J.A.; Rocha, T.L.; Miller, R.N.; Franco, O.L.; Grossi-de-Sa, M.F.; Abreu, L.R. Purification and characterization of a liver-derived beta-N-acetylhexosaminidase from marine mammal Sotalia fluviatilis (2010), Protein J., 29, 188-194.
[Ghosh 2011] Ghosh, S.; Meli, V.S.; Kumar, A.; Thakur, A.; Chakraborty, N.; Chakraborty, S.; Datta, A. The N-glycan processing enzymes alpha-mannosidase and beta-D-N-acetylhexosaminidase are involved in ripening-associated softening in the non-climacteric fruits of capsicum (2011), J. Exp. Bot., 62, 571-582.
[Nguyen 2012] Nguyen, H.A.; Nguyen, T.H.; K?en, V.; Eijsink, V.G.; Haltrich, D.; Peterbauer, C.K. Heterologous expression and characterization of an N-acetyl-beta-D-hexosaminidase from Lactococcus lactis ssp. lactis IL1403 (2012), J. Agric. Food Chem., 60, 3275-3281.
[Bojarova 2019] Bojarova, P.; Kulik, N.; Slamova, K.; Hubalek, M.; Kotik, M.; Cvacka, J.; Pelantova, H.; Kren, V. Selective beta-N-acetylhexosaminidase from Aspergillus versicolor-a tool for producing bioactive carbohydrates (2019), Appl. Microbiol. Biotechnol., 103, 1737-1753 .
[Alteen 2016] Alteen, M.G.; Oehler, V.; Nemcovicova, I.; Wilson, I.B.; Vocadlo, D.J.; Gloster, T.M. Mechanism of human nucleocytoplasmic hexosaminidase D (2016), Biochemistry, 55, 2735-2747 .
[Jiang 2019] Jiang, S.; Jiang, H.; Zhou, Y.; Jiang, S.; Zhang, G. High-level expression of beta-N-acetylglucosaminidase BsNagZ in Pichia pastoris to obtain GlcNAc (2019), Bioprocess Biosyst. Eng., 42, 611-619 .
[Wang 2018] Wang, M.; Zhang, X.Y.; Guo, R.R.; Cai, Z.P.; Hu, X.C.; Chen, H.; Wei, S.; Voglmeir, J.; Liu, L. Cloning, purification and biochemical characterization of two beta-N-acetylhexosaminidases from the mucin-degrading gut bacterium Akkermansia muciniphila (2018), Carbohydr. Res., 457, 1-7 .
[Jamek 2018] Jamek, S.B.; Muschiol, J.; Holck, J.; Zeuner, B.; Busk, P.K.; Mikkelsen, J.D.; Meyer, A.S. Loop protein engineering for improved transglycosylation activity of a beta-N-acetylhexosaminidase (2018), ChemBioChem, 19, 1858-1865 .
[Skerlova 2018] Skerlova, J.; Blaha, J.; Pachl, P.; Hofbauerova, K.; Kukacka, Z.; Man, P.; Pompach, P.; Novak, P.; Otwinowski, Z.; Brynda, J.; Vanek, O.; Rezacova, P. Crystal structure of native beta-N-acetylhexosaminidase isolated from Aspergillus oryzae sheds light onto its substrate specificity, high stability, and regulation by propeptide (2018), FEBS J., 285, 580-598 .
[Sun 2018] Sun, Y.; Zhang, J.; Xiang, J. Molecular characterization and function of beta-N-acetylglucosaminidase from ridgetail white prawn Exopalaemon carinicauda (2018), Gene, 648, 12-20 .
[Wang 2019] Wang, M.; Zheng, F.; Wang, T.; Lyu, Y.M.; Alteen, M.G.; Cai, Z.P.; Cui, Z.L.; Liu, L.; Voglmeir, J. Characterization of Stackebrandtia nassauensis GH 20 beta-hexosaminidase, a versatile biocatalyst for chitobiose degradation (2019), Int. J. Mol. Sci., 20, 1243 .
[Zhang 2017] Zhang, Y.; Ji, J.; Zhao, X.; Jin, R.; Li, J.; Wan, H. Expression, purification and enzymatic properties of a beta-N-acetylhexosaminidase from brown planthopper, Nilaparvata lugens (2017), J. Asia Pac. Entomol., 20, 1340-1343 .
[Lv 2019] Lv, C.; Gu, T.; Xu, K.; Gu, J.; Li, L.; Liu, X.; Zhang, A.; Gao, S.; Li, W.; Zhao, G. Biochemical characterization of a beta-N-acetylhexosaminidase from Streptomyces alfalfae and its application in the production of N-acetyl-D-glucosamine (2019), J. Biosci. Bioeng., 128, 135-141 .
[Shen 2018] Shen, S.; Chen, W.; Dong, L.; Yang, Q.; Lu, H.; Zhang, J. Design and synthesis of naphthalimide group-bearing thioglycosides as novel beta-N-acetylhexosaminidases inhibitors (2018), J. Enzyme Inhib. Med. Chem., 33, 445-452 .
[Kurakake 2018] Kurakake, M.; Amai, Y.; Konishi, M.; Ikehira, K. Characteristics of an beta-N-acetylhexosaminidase from Bacillus sp. CH11, including its transglycosylation activity (2018), J. Food Sci., 83, 1208-1214 .